Signaling pathways involving the MAPKs Fus3 and Kss1
Analysis of the thresholds for transcriptional activation by the yeast MAP kinases Fus3 and Kss1. Matthew J. Winters, et al. Mol Biol Cell. 2018 Mar 1;29(5):669-682. PMC6004581, F1

Signaling pathways involving the MAPKs Fus3 and Kss1. (A) Diagram of Fus3 and Kss1 signaling pathways. Either MAPK can induce transcription of mating genes in response to mating pheromones, which requires the scaffold protein Ste5 and the downstream transcription factor Ste12. Separately, Kss1 can induce transcription of filamentation genes in response to nutrient limitation, which requires a heterodimer of Ste12 with Tec1. In each pathway, the MAPK promotes transcription by phosphorylating and displacing the repressor proteins Dig1 and Dig2 from the transcription factor. PRE, pheromone response element; FRE, filamentation response element. (B) Fus3 has two negative effects that reduce the ability of Kss1 to activate filamentation pathway signaling: it triggers negative feedback that reduces activation of both MAPKs, and it phosphorylates Tec1, which is thus marked for degradation. (C) The Ste5-VASP mutation disrupts binding to Ste7, which reduces propagation of signal through the kinase cascade (as indicated by gray dashed arrows).

Possible Homo sapiens genes, matched automatically to the figure's text: MAP2K6, MAP2K5, MAPK9, MAPK10, MAPK13, MAPK12, MAP2K3, FRZB, MAP2K7, MAP2K4, DDIT4, PAK4, MAPK3, MAPK8, MAPK11, STK24, PAK1, PAK2, PAK5, MAPK1, PAK6, MAPK14, PAK3
